Organism: Homo sapiens
Source: CORUM
Cell line: HEK293 cells
Purification: beta galactosidase complementation
Reference: PMID 17023202

Subunits (2):
- LPAR2 (lysophosphatidic acid receptor 2): Lysophosphatidic acid receptor 2
- S1PR1 (sphingosine-1-phosphate receptor 1): Sphingosine 1-phosphate receptor 1

Complex: LPAR2-S1PR1 complex
G protein coupled receptors (GPCRs) form homo- and hetero-dimers or -oligomers, which are functionally important. Lysophosphatidic acid (LPA) and sphingosine-1-phosphate (S1P) are bioactive lysophopholipids involved in diverse biological processes. The study examined homo- and hetero-dimerization among three major LPA receptors (LPA(1-3)), three major S1P receptors (S1P(1-3)), as well as OGR1 and GPR4. LPA receptors form homo- and hetero-dimers within the LPA receptor subgroup and hetero-dimers with other receptors (S1P(1-3) and GPR4) (PMID: 17023202).
Functions: sphingosine-1-phosphate receptor signaling pathway; G protein-coupled receptor signaling pathway; lysophosphatidic acid receptor activity
